EXOC7: pathway-derived functional interactions
Reactome functional interaction network. Organism: Homo sapiens.

EXOC7 is acted on by [activation, same complex, shared input] RAB11A, RAB8A.
EXOC7 is acted on by [activation, shared input] RHOQ.
EXOC7 is acted on by [activation] ARF6, C2CD5, MYH9, MYO5A, RAB10, RAB13, RAB14, RAC1.
EXOC7 is acted on by [catalysis, same complex, shared input] MYO1C, RALA.
EXOC7 is functionally linked, without direction, to [same complex, same reaction] CALM3.
EXOC7 is functionally linked, without direction, to [same complex, shared input] ASAP1, CNGA2, CNGA4, CNGB1, EXOC1, EXOC2, EXOC3, EXOC4, EXOC5, EXOC6, EXOC8, PKD1, RAB11FIP3, RAB3IP, RHO.
EXOC7 is functionally linked, without direction, to [same complex] SEPTIN2.
EXOC7 is functionally linked, without direction, to [shared input] TRIP10.
EXOC7 is inhibited by (-) [inhibition, same complex, shared input] IQGAP1.
EXOC7 is inhibited by (-) [inhibition] CDC42.